Compound: (2S)-2-Nitrobutanedioate
KEGG compound C22388
Also called: Nitrosuccinate; 2-Nitrobutanedioate

Properties
  Formula: C4H5NO6
  Exact mass: 163.0117
  Mol weight: 163.09

Reactions
  L-Aspartate + 3 NADPH + 3 H+ + 3 Oxygen <=> (2S)-2-Nitrobutanedioate + 3 NADP+ + 4 H2O (R12907, EC 1.14.13.248)
  (2S)-2-Nitrosobutanedioate + NADPH + H+ + Oxygen <=> (2S)-2-Nitrobutanedioate + NADP+ + H2O (R12911, EC 1.14.13.248)
  (2S)-2-Nitrobutanedioate <=> Fumarate + Nitrite (R12947, EC 4.3.99.5)

Pathways
  Biosynthesis of various antibiotics (map00998)
  Metabolic pathways (map01100)
  Biosynthesis of secondary metabolites (map01110)

Modules
  Cremeomycin biosynthesis, aspartate/3,4-AHBA => cremeomycin (M00951)

Cross-references
  PubChem: 497619748
